Possible Mus musculus genes, matched automatically to the figure's text: Rhoa, Rock1, Rock2, Limk2, Mv

Caption: Figure 2. RhoA-dependent signaling induces MV biogenesis. Schematic showing the RhoA signaling pathway that is responsible for promoting MV formation in human cancer cells. The pathway culminates with the phosphorylation of cofilin, which inhibits its actin-severing activity. This results in increased actin polymerization and the generation of MVs. The ROCK inhibitor, Y-27632, and LIMK siRNAs (for knocking-down LIMK expression) are particularly useful reagents for blocking RhoA-induced MV formation in cancer cells.
Paper: R(h)oads to microvesicles. Marc A. Antonyak, et al. Small GTPases. 2012 Oct 1;3(4):219-224. PMC3520885
Pathway figure: R(h)oads to microvesicles
